Blockage of cuproplasia inhibits pancreatic tumour-associated neutrophils infiltration through TRAF6/STAT3/CCL2 pathway
Blockage of cuproplasia inhibits pancreatic tumour-associated neutrophils infiltration through TRAF6/STAT3/CCL2 pathway. Ruiman Geng, et al. Br J Cancer. 2026 Apr 14;135(1). PMC13269755, F0

Schematic diagram of the mechanism by which CTR1 regulates neutrophil recruitment through CCL2 transcriptional activation through the TRAF6/JAK/STAT3 Pathway

Text mining of the figure suggests these Homo sapiens genes: COX17, SOD1, CCS, ATOX1, JAK2, TRAF6, STAT3, ATP7B, ATP7A, CCL2, CCR2
